MNXR165696: acylphosphatase

Reaction: an acyl phosphate + H2O = a carboxylate + phosphate
Not balanced or not checked.
Compounds:
- an acyl phosphate (MNXM1999; chebi:59918), CO5P*, charge -2, SMILES [*]C(=O)OP(=O)([O-])[O-]
- H2O (WATER; mnx:WATER), H2O, charge 0, SMILES [H]O[H]
- a carboxylate (MNXM739611; chebi:29067), CO2*, charge -1, SMILES [*]C(=O)[O-]
- phosphate (MNXM9; chebi:43474), HO4P, charge -2, SMILES [H]OP(=O)([O-])[O-]
EC numbers: 3.6.1.7 (acylphosphatase)

The same reaction in each source database:
- Rhea 14965: an acyl phosphate + H2O = a carboxylate + phosphate + H(+)
